ADRB2-KCNMA1 complex
Homo sapiens, CORUM

Synonyms: BKCA-beta2AR complex
Functions: monoatomic ion channel activity; monoatomic cation transport; G protein-coupled receptor signaling pathway; monoatomic cation transmembrane transporter activity; intracellular potassium ion homeostasis; response to stimulus; adrenergic receptor signaling pathway
Cell line: lung
Purification: coimmunoprecipitation
Reference: PMID 15141163

Subunits (2):
- ADRB2 (adrenoceptor beta 2): Beta-2 adrenergic receptor
- KCNMA1 (potassium calcium-activated channel subfamily M alpha 1): Calcium-activated potassium channel subunit alpha-1
